Ppp2r2b: innate immunity interactions
Curated in InnateDB. Organism: Mus musculus.

- Zfp322a interacts with Ppp2r2b (physical association; Ppp2r2b dna). chromatin immunoprecipitation array, embryonic stem cell line, PMID 24550733